ERP29 (Homo sapiens): relations recorded in Comparative Toxicogenomics Database
Pathway Commons computed the links between genes from records about chemicals. Many just mean that two genes share a chemical or a treatment in the cited papers.

ERP29 has its expression controlled by FGF2 [PMID 37664457]; INS [PMID 28628672].
ERP29 has its state changed by AQP7 [PMID 11972053, 32406909]; AQP9 [PMID 11972053, 19341753, 32406909]; AS3MT [PMID 28537708, 32406909]; CTSL [PMID 23968587, 32406909]; GSTO1 [PMID 16930657, 32406909]; PNP [PMID 12928150, 19248796, 32406909]; SLCO1B1 [PMID 16479312, 32406909].
ERP29 is affected by (-)-epigallocatechin 3-gallate [PMID 22079256]; 2,4,6-tribromophenol [PMID 31675489]; 2,4-dibromophenyl 2,4,6-tribromophenyl ether [PMID 31675489]; 3-isobutyl-1-methyl-7H-xanthine [PMID 28628672]; 5-fluorouracil [PMID 15585135, 16803524]; Arsenic [PMID 19818359]; Bisphenol B [PMID 34186270]; acrylamide [PMID 32763439]; arsenite(3-) [PMID 32406909]; benzo[a]pyrene [PMID 27901495, 33278487]; bisphenol A [PMID 28628672]; bisphenol F [PMID 34186270]; calycosin [PMID 24455688]; decabromodiphenyl ether [PMID 31675489]; desferrioxamine B [PMID 19515424]; dexamethasone [PMID 28628672]; diazinon [PMID 22964155]; dicrotophos [PMID 28302478]; doxorubicin [PMID 29803840]; ethanol [PMID 20621659]; eurycomanone [PMID 21903368]; ferric ammonium citrate [PMID 19515424]; indometacin [PMID 28628672]; ivermectin [PMID 32959892]; methotrexate [PMID 24736981].
ERP29 is affected by microcystin RR [PMID 19111056]; potassium chromate [PMID 22079256]; quercetin [PMID 14750173, 17292933]; sodium arsenite [PMID 33939924]; sunitinib [PMID 31533062]; tanespimycin [PMID 31370342]; tert-butyl hydroperoxide [PMID 15336504]; tunicamycin [PMID 29453283]; valproic acid [PMID 29154799].
ERP29 is in a complex with CAPRIN1; G3BP1.